Ubiquinone and other terpenoid-quinone biosynthesis in an organism that the file does not name
Subsystem of OptFlux repository model iCY1106, a genome-scale metabolic model of an organism that the file does not name. It holds 1 reaction and 1 gene.

1. chorismate pyruvate-lyase (4-hydroxybenzoate-forming), EC 4.1.3.40
   chorismate → pyruvate + 4-hydroxybenzoate  (cytoplasm)
   Genes: MA-334-434